ATP5IF1 (ATPase inhibitory factor 1)
Signalling relations curated in SPIKE. Organism: Homo sapiens.

Interacts with: GSTT1 (IP) [PMID 16713569]; UBQLN4 (IP) [PMID 16713569]; CHD3 (IP) [PMID 16169070, 16713569]